BACE2‐regulated pathway in glioma cells
TGFβ1‐induced beta‐site APP‐cleaving enzyme 2 upregulation promotes tumorigenesis through the NF‐κB signalling pathway in human gliomas. Huizhi Wang, et al. Mol Oncol. 2020 Feb;14(2):407-425. PMC6998390, F8

Schematic diagram of BACE2‐regulated pathway in glioma cells.

Automatic matches of the figure's words to Homo sapiens gene names (unchecked): SMAD2, SMAD3, BACE2
